Tryptophan synthase alpha chain (gene TRPA, UniProt Q8G691, HMDBP13027)

Organism: Bifidobacterium longum NCC2705
EC: 4.2.1.20
Specific function: The alpha subunit is responsible for the aldol cleavage of indoleglycerol phosphate to indole and glyceraldehyde 3-phosphate.
Domains: Trp_syntA (PF00290)

Pathways
Biosynthesis of amino acids (map01230); Biosynthesis of secondary metabolites (map01110); Glycine, serine and threonine metabolism (map00260); L-tryptophan biosynthesis; Phenylalanine, tyrosine and tryptophan biosynthesis (map00400)

Gene Ontology
Molecular function: tryptophan synthase activity

References
PMID 12381787